Asbestos, Serpentine (part 2 of 2)
Homo sapiens, Comparative Toxicogenomics Database, MeSH D017632

- Wortmannin inhibits the reaction [Asbestos, Serpentine results in increased expression of TP53 protein] (PMID 12676607)
- Wortmannin inhibits the reaction [Asbestos, Serpentine results in increased phosphorylation of TP53 protein] (PMID 12676607)

Effects on cell and tissue processes:
- Acetylcysteine inhibits the reaction [Asbestos, Serpentine results in decreased activation of protein kinase B activity], in Lung, Epithelial Cells, Cell Line, Tumor (PMID 24735948)
- Asbestos, Serpentine results in decreased activation of protein kinase B activity, in Lung, Epithelial Cells, Cell Line, Tumor (PMID 24735948)
- Asbestos, Serpentine results in increased apoptotic process, in Lung, Cell Line, Tumor (PMID 18300051)
- Asbestos, Serpentine results in increased apoptotic process, in T-Lymphocytes, Cell Line, Transformed (PMID 32187573)
- Asbestos, Serpentine results in increased apoptotic process, in THP-1 Cells, Macrophages (PMID 34953976)
- Asbestos, Serpentine results in increased apoptotic process, in Placenta, Cell Line, Tumor, Intracellular Space (PMID 38301883)
- benzyloxycarbonyl-leucyl-glutamyl-histidyl-aspartic acid fluoromethyl ketone inhibits the reaction [Asbestos, Serpentine results in increased apoptotic process], in Lung, Cell Line, Tumor (PMID 18300051)
- Caspase Inhibitors inhibits the reaction [Asbestos, Serpentine results in increased apoptotic process], in Lung, Cell Line, Tumor (PMID 18300051)
- Asbestos, Serpentine results in decreased cell aggregation, in Killer Cells, Natural, Cell Line (PMID 19822075)
- [Asbestos, Serpentine co-treated with IL1B protein] results in increased cell death, in Pleura, Epithelium, Cells, Cultured (PMID 9698594)
- Asbestos, Serpentine results in increased cell death, in Lung, Cell Line, Tumor (PMID 16039947)
- Asbestos, Serpentine results in increased cell death, in Bronchi, Epithelial Cells, Cell Line (PMID 29626692)
- Asbestos, Serpentine results in increased cell migration, in T-Lymphocytes, Cell Line, Transformed (PMID 33581214)
- [Asbestos, Serpentine results in increased metabolism of FN1 protein] which results in increased cell migration, in T-Lymphocytes, Cell Line, Transformed (PMID 33581214)
- Matrix Metalloproteinase Inhibitors inhibits the reaction [Asbestos, Serpentine results in increased cell migration], in T-Lymphocytes, Cell Line, Transformed (PMID 33581214)
- Matrix Metalloproteinase Inhibitors inhibits the reaction [[Asbestos, Serpentine results in increased metabolism of FN1 protein] which results in increased cell migration], in T-Lymphocytes, Cell Line, Transformed (PMID 33581214)
- Asbestos, Serpentine affects cell morphogenesis, in Epithelium, Cell Line (PMID 30609805)
- Asbestos, Serpentine affects cellular calcium ion homeostasis, in THP-1 Cells, Macrophages (PMID 34953976)
- Asbestos, Serpentine results in decreased cellular metabolic process, in T-Lymphocytes, Cell Line, Transformed (PMID 32187573)
- Asbestos, Serpentine results in decreased cellular metabolic process, in A549 Cells (PMID 32123850)
- Asbestos, Serpentine results in decreased cellular metabolic process, in Pleural Cavity, Epithelium, Cell Line, Transformed (PMID 32123850)
- Asbestos, Serpentine results in decreased cellular metabolic process, in Pleura, Epithelial Cells, Cell Line (PMID 28979837)
- Asbestos, Serpentine results in decreased cellular metabolic process, in THP-1 Cells, Macrophages (PMID 34953976)
- Asbestos, Serpentine results in decreased cellular metabolic process, in Placenta, Cell Line, Tumor, Intracellular Space (PMID 38301883)
- clinoptilolite inhibits the reaction [Asbestos, Serpentine results in decreased cellular metabolic process], in A549 Cells (PMID 32123850)
- clinoptilolite inhibits the reaction [Asbestos, Serpentine results in decreased cellular metabolic process], in Pleural Cavity, Epithelium, Cell Line, Transformed (PMID 32123850)
- mordenite inhibits the reaction [Asbestos, Serpentine results in decreased cellular metabolic process], in A549 Cells (PMID 32123850)
- mordenite inhibits the reaction [Asbestos, Serpentine results in decreased cellular metabolic process], in Pleural Cavity, Epithelium, Cell Line, Transformed (PMID 32123850)
- Asbestos, Serpentine results in increased cellular response to DNA damage stimulus, in A549 Cells (PMID 32123850)
- Asbestos, Serpentine results in increased cellular response to DNA damage stimulus, in Bronchi, Epithelial Cells, Cell Line (PMID 29626692)
- clinoptilolite inhibits the reaction [Asbestos, Serpentine results in increased cellular response to DNA damage stimulus], in A549 Cells (PMID 32123850)
- Asbestos, Serpentine affects cellular sodium ion homeostasis, in THP-1 Cells, Macrophages (PMID 34953976)
- [Asbestos, Serpentine results in increased chromium ion transmembrane transporter activity] which results in increased uptake of and results in increased abundance of Chromium, in Alveolar Epithelial Cells, A549 Cells (PMID 36410050)
- Asbestos, Serpentine results in increased epithelial to mesenchymal transition, in Lung, Epithelial Cells, Cell Line, Transformed (PMID 26685284)
- Asbestos, Serpentine results in increased epithelial to mesenchymal transition, in Lung, Epithelial Cells, Cell Line (PMID 26685284)
- Asbestos, Serpentine results in increased epithelial to mesenchymal transition, in Lung, Cell Line, Tumor (PMID 26685284)
- Asbestos, Serpentine results in decreased glutathione biosynthetic process, in Lung, Cell Line, Tumor (PMID 16039947)
- Asbestos, Serpentine affects glutathione metabolic process, in A549 Cells, Intracellular Space (PMID 9826428)
- [Asbestos, Serpentine affects glutathione metabolic process] which results in decreased abundance of Glutathione, in A549 Cells, Intracellular Space (PMID 9826428)
- Asbestos, Serpentine promotes the reaction [Benzo(a)pyrene results in increased glutathione transferase activity], in Lung, Cell Line, Tumor (PMID 12641979)
- Asbestos, Serpentine results in increased hypomethylation of CpG island, in Bronchi, Epithelial Cells, Cell Line (PMID 29626692)
- Asbestos, Serpentine results in increased lactate dehydrogenase activity, in THP-1 Cells, Macrophages, Extracellular Fluid (PMID 34953976)
- Asbestos, Serpentine results in increased lipid catabolic process, in Lung, Cell Line, Tumor (PMID 16039947)
- Asbestos, Serpentine results in increased lipid oxidation, in Macrophages, Cell Line, Tumor (PMID 23017228)
- Asbestos, Serpentine results in increased lipid oxidation, in Lung, Epithelial Cells, Cell Line, Tumor (PMID 22452331)
- [Asbestos, Serpentine results in increased lipid oxidation] which results in increased abundance of Lipid Peroxides, in Lung, Epithelial Cells, Cell Line, Tumor (PMID 22452331)
- Asbestos, Serpentine results in increased membrane lipid catabolic process, in Erythrocytes, Cells, Cultured (PMID 7745221)
- Glutathione inhibits the reaction [Asbestos, Serpentine results in increased membrane lipid catabolic process], in Erythrocytes, Cells, Cultured (PMID 7745221)
- Vitamin E inhibits the reaction [Asbestos, Serpentine results in increased membrane lipid catabolic process], in Erythrocytes, Cells, Cultured (PMID 7745221)
- Asbestos, Serpentine results in increased micronucleus organization, in Placenta, Cell Line, Tumor (PMID 38301883)
- Asbestos, Serpentine results in decreased natural killer cell activation, in Killer Cells, Natural, Cell Line (PMID 19822075, 20074451)
- [Asbestos, Serpentine results in increased secretion of IL1B protein] which results in increased negative regulation of cell death, in Lung, Epithelial Cells, Cell Line, Transformed (PMID 23017228)
- [Asbestos, Serpentine results in decreased susceptibility to Asbestos] inhibits the reaction [TGFB1 protein results in increased negative regulation of cell population proliferation], in T-Lymphocytes, Cell Line, Transformed (PMID 25358858)
- Asbestos, Serpentine promotes the reaction [[IL1B protein affects nitric oxide metabolic process] which results in increased abundance of Nitric Oxide], in Pleura, Epithelium, Cells, Cultured (PMID 9698594)
- Cytochalasin B inhibits the reaction [Asbestos, Serpentine promotes the reaction [[IL1B protein affects nitric oxide metabolic process] which results in increased abundance of Nitric Oxide]], in Pleura, Epithelium, Cells, Cultured (PMID 9698594)
- pimagedine inhibits the reaction [Asbestos, Serpentine promotes the reaction [[IL1B protein affects nitric oxide metabolic process] which results in increased abundance of Nitric Oxide]], in Pleura, Epithelium, Cells, Cultured (PMID 9698594)
- Asbestos, Serpentine results in increased phosphatidylserine exposure on apoptotic cell surface, in T-Lymphocytes, Cell Line, Tumor (PMID 22608188)
- Asbestos, Serpentine results in decreased positive regulation of activated T cell proliferation, in Blood, Leukocytes, Mononuclear, Cells, Cultured (PMID 23449737)
- Asbestos, Serpentine inhibits the reaction [Asbestos results in increased positive regulation of apoptotic process], in T-Lymphocytes, Cell Line, Transformed (PMID 25358858)
- [Asbestos, Serpentine results in decreased susceptibility to Asbestos, Serpentine] which results in decreased positive regulation of apoptotic process, in CD4-Positive T-Lymphocytes, Cell Line, Tumor (PMID 21148743)
- [Asbestos, Serpentine results in increased abundance of [Magnesium co-treated with Chromium co-treated with Nickel co-treated with Cobalt]] which results in increased positive regulation of apoptotic process, in THP-1 Cells, Human Umbilical Vein Endothelial Cells (PMID 38605572)
- Asbestos, Serpentine results in increased positive regulation of apoptotic process, in T-Lymphocytes, Cell Line, Transformed (PMID 25358858)
- Asbestos, Serpentine results in increased positive regulation of apoptotic process, in CD4-Positive T-Lymphocytes, Cell Line, Tumor (PMID 21148743)
- Asbestos, Serpentine results in increased positive regulation of autophagosome assembly, in Lung, Epithelial Cells, Cell Line, Tumor (PMID 24735948)
- pifithrin inhibits the reaction [Asbestos, Serpentine results in increased positive regulation of autophagosome assembly], in Lung, Epithelial Cells, Cell Line, Tumor (PMID 24735948)
- pyrazolanthrone inhibits the reaction [Asbestos, Serpentine results in increased positive regulation of autophagosome assembly], in Lung, Epithelial Cells, Cell Line, Tumor (PMID 24735948)
- Asbestos, Serpentine results in increased positive regulation of autophagosome maturation, in Lung, Epithelial Cells, Cell Line, Tumor (PMID 24735948)
- [Cysteine Proteinase Inhibitors co-treated with pepstatin] inhibits the reaction [Asbestos, Serpentine results in increased positive regulation of autophagosome maturation], in Lung, Epithelial Cells, Cell Line, Tumor (PMID 24735948)
- Asbestos, Serpentine results in increased positive regulation of canonical Wnt signaling pathway, in Epithelial Cells, Cells, Cultured (PMID 24160326)
- [Asbestos, Serpentine results in increased positive regulation of canonical Wnt signaling pathway] which affects the localization of CTNNB1 protein, in Epithelial Cells, Cells, Cultured (PMID 24160326)
- TNF protein promotes the reaction [Asbestos, Serpentine results in increased positive regulation of canonical Wnt signaling pathway], in Epithelial Cells, Cells, Cultured (PMID 24160326)
- TNF protein promotes the reaction [[Asbestos, Serpentine results in increased positive regulation of canonical Wnt signaling pathway] which affects the localization of CTNNB1 protein], in Epithelial Cells, Cells, Cultured (PMID 24160326)
- Asbestos, Serpentine results in increased positive regulation of cell death, in Lung, Epithelial Cells, Cell Line, Tumor (PMID 22452331, 24735948)
- Asbestos, Serpentine results in increased positive regulation of cell death, in Epithelial Cells, Cells, Cultured (PMID 24160326)
- Asbestos, Serpentine results in increased positive regulation of cell death, in Pleura, Epithelial Cells, Cell Line (PMID 23917077)
- TNF protein inhibits the reaction [Asbestos, Serpentine results in increased positive regulation of cell death], in Epithelial Cells, Cells, Cultured (PMID 24160326)
- Asbestos, Serpentine results in decreased positive regulation of cell population proliferation, in T-Lymphocytes, Cell Line, Tumor (PMID 22608188)
- Asbestos, Serpentine results in decreased positive regulation of cytotoxic T cell differentiation, in Blood, Leukocytes, Mononuclear, Cells, Cultured (PMID 23449737)
- [Asbestos, Serpentine results in increased secretion of IL1B protein] which results in increased positive regulation of DNA-binding transcription factor activity, in Lung, Epithelial Cells, Cell Line, Transformed (PMID 23017228)
- Asbestos, Serpentine results in decreased positive regulation of memory T cell differentiation, in Blood, Leukocytes, Mononuclear, Cells, Cultured (PMID 23449737)
- Asbestos, Serpentine results in increased positive regulation of nitric oxide biosynthetic process, in Lung, Epithelial Cells, Cell Line, Tumor (PMID 22452331)
- Asbestos, Serpentine results in increased positive regulation of p38MAPK cascade, in Lung, Epithelial Cells, Cell Line, Tumor (PMID 24735948)
- Acetylcysteine inhibits the reaction [Asbestos, Serpentine results in increased positive regulation of reactive oxygen species biosynthetic process], in Lung, Epithelial Cells, Cell Line, Tumor (PMID 24735948)
- [Asbestos, Serpentine results in increased abundance of [Magnesium co-treated with Chromium co-treated with Nickel co-treated with Cobalt]] which results in increased positive regulation of reactive oxygen species biosynthetic process, in THP-1 Cells, Human Umbilical Vein Endothelial Cells (PMID 38605572)
- Asbestos, Serpentine results in increased positive regulation of reactive oxygen species biosynthetic process, in Lung, Epithelial Cells, Cell Line, Tumor (PMID 24735948)
- Asbestos, Serpentine results in increased positive regulation of release of cytochrome c from mitochondria, in T-Lymphocytes, Cell Line, Tumor (PMID 22608188)
- Asbestos, Serpentine results in decreased positive regulation of T cell mediated cytotoxicity, in Blood, Leukocytes, Mononuclear, Cells, Cultured (PMID 23449737)
- tyrosyl-valyl-alanyl-aspartic acid fluoromethyl ketone analog inhibits the reaction [Asbestos, Serpentine results in increased protein oxidation], in Macrophages, Cell Line, Tumor (PMID 23017228)
- Asbestos, Serpentine results in increased pyroptosis, in Macrophages, Cell Line, Tumor (PMID 23017228)
- Asbestos, Serpentine promotes the reaction [[IL1B protein affects reactive nitrogen species metabolic process] which results in increased abundance of Nitric Oxide], in Pleura, Epithelium, Cells, Cultured (PMID 9698594)
- Cytochalasin B inhibits the reaction [Asbestos, Serpentine promotes the reaction [[IL1B protein affects reactive nitrogen species metabolic process] which results in increased abundance of Nitric Oxide]], in Pleura, Epithelium, Cells, Cultured (PMID 9698594)
- pimagedine inhibits the reaction [Asbestos, Serpentine promotes the reaction [[IL1B protein affects reactive nitrogen species metabolic process] which results in increased abundance of Nitric Oxide]], in Pleura, Epithelium, Cells, Cultured (PMID 9698594)
- Asbestos, Serpentine affects reactive oxygen species biosynthetic process, in Leukocytes (PMID 11896666)
- Asbestos, Serpentine results in increased reactive oxygen species biosynthetic process, in Lung, Epithelial Cells, Cell Line, Transformed (PMID 26685284)
- Asbestos, Serpentine affects reactive oxygen species metabolic process, in A549 Cells (PMID 32123850)
- Asbestos, Serpentine affects reactive oxygen species metabolic process, in Pleural Cavity, Epithelium, Cell Line, Transformed (PMID 32123850)
- Asbestos, Serpentine affects reactive oxygen species metabolic process, in Pulmonary Alveoli, Macrophages, Cells, Cultured (PMID 10541885)
- Asbestos, Serpentine affects reactive oxygen species metabolic process, in Blood, Monocytes, Cells, Cultured (PMID 10541885)
- Asbestos, Serpentine affects reactive oxygen species metabolic process, in THP-1 Cells, Macrophages (PMID 34953976)
- [Asbestos, Serpentine affects reactive oxygen species metabolic process] which results in increased abundance of Reactive Oxygen Species, in A549 Cells (PMID 32123850)
- [Asbestos, Serpentine affects reactive oxygen species metabolic process] which results in increased abundance of Reactive Oxygen Species, in Pleural Cavity, Epithelium, Cell Line, Transformed (PMID 32123850)
- [Asbestos, Serpentine affects reactive oxygen species metabolic process] which results in increased abundance of Reactive Oxygen Species, in Pulmonary Alveoli, Macrophages, Cells, Cultured (PMID 10541885)
- [Asbestos, Serpentine affects reactive oxygen species metabolic process] which results in increased abundance of Reactive Oxygen Species, in Blood, Monocytes, Cells, Cultured (PMID 10541885)
- [Asbestos, Serpentine affects reactive oxygen species metabolic process] which results in increased abundance of Reactive Oxygen Species, in THP-1 Cells, Macrophages (PMID 34953976)
- Asbestos, Serpentine results in increased reactive oxygen species metabolic process, in Placenta, Cell Line, Tumor, Intracellular Space (PMID 38301883)
- [Asbestos, Serpentine results in increased reactive oxygen species metabolic process] which results in increased abundance of Reactive Oxygen Species, in Placenta, Cell Line, Tumor, Intracellular Space (PMID 38301883)
- clinoptilolite inhibits the reaction [[Asbestos, Serpentine affects reactive oxygen species metabolic process] which results in increased abundance of Reactive Oxygen Species], in A549 Cells (PMID 32123850)
- clinoptilolite inhibits the reaction [[Asbestos, Serpentine affects reactive oxygen species metabolic process] which results in increased abundance of Reactive Oxygen Species], in Pleural Cavity, Epithelium, Cell Line, Transformed (PMID 32123850)
- mordenite inhibits the reaction [[Asbestos, Serpentine affects reactive oxygen species metabolic process] which results in increased abundance of Reactive Oxygen Species], in A549 Cells (PMID 32123850)
- mordenite inhibits the reaction [[Asbestos, Serpentine affects reactive oxygen species metabolic process] which results in increased abundance of Reactive Oxygen Species], in Pleural Cavity, Epithelium, Cell Line, Transformed (PMID 32123850)
- 1,2-bis(2-aminophenoxy)ethane N,N,N',N'-tetraacetic acid acetoxymethyl ester inhibits the reaction [Asbestos, Serpentine affects regulation of cytosolic calcium ion concentration], in Monocytes, Cell Line (PMID 25324550)
- Anisomycin inhibits the reaction [Asbestos, Serpentine affects regulation of cytosolic calcium ion concentration], in Monocytes, Cell Line (PMID 25324550)
- Asbestos, Serpentine affects regulation of cytosolic calcium ion concentration, in Monocytes, Cell Line (PMID 25324550)
- Edetic Acid inhibits the reaction [Asbestos, Serpentine affects regulation of cytosolic calcium ion concentration], in Monocytes, Cell Line (PMID 25324550)
- Ionomycin promotes the reaction [Asbestos, Serpentine affects regulation of cytosolic calcium ion concentration], in Monocytes, Cell Line (PMID 25324550)
- Asbestos, Serpentine results in increased RNA methylation, in Respiratory Mucosa, Cell Line (PMID 30990028)
- [Asbestos, Serpentine results in increased RNA methylation] which results in increased abundance of 5-hydroxymethylcytosine, in Respiratory Mucosa, Cell Line (PMID 30990028)
